MNXR130988: N-acyl-aliphatic-L-amino acid amidohydrolase

Reaction: chloroacetate (MNXM1468) + L-2-aminohexanoate (MNXM3290) = N-Chloroacetyl-L-norleucine (MNXM168535) + H2O (WATER)
Not balanced or not checked.
EC numbers: 3.5.1.14 (N-acyl-aliphatic-L-amino acid amidohydrolase)

The same reaction in each source database:
- SABIO-RK 11996: H2O + N-Chloroacetyl-L-norleucine = L-Norleucine + Chloroacetic acid
